Notch signaling pathway – details in the text
Role of Notch signaling pathway in gastric cancer pathogenesis. Marlena Brzozowa, et al. Contemp Oncol (Pozn). 2013;17(1):1-5. PMC3685346, F1
